Organism: Gluconacetobacter diazotrophicus (strain ATCC 49037 / DSM 5601 / CCUG 37298 / CIP 103539 / LMG 7603 / PAl5)

Sub-pathway: L-histidine from 5-phospho-alpha-D-ribose 1-diphosphate
Step 5 of 9: Imidazole glycerol phosphate synthase subunit HisF, gene hisF (GDI0069), UniProt A9GZW9, EC 4.3.2.10
  5-[(5-phospho-1-deoxy-D-ribulos-1-ylimino)methylamino]-1-(5-phospho-beta-D-ribosyl)imidazole-4-carboxamide + L-glutamine = D-erythro-1-(imidazol-4-yl)glycerol 3-phosphate + 5-amino-1-(5-phospho-beta-D-ribosyl)imidazole-4-carboxamide + L-glutamate + H(+) [RHEA:24793]
  Location: Cytoplasm
  Evidence for the pathway: by sequence model
Step 6 of 9: Imidazoleglycerol-phosphate dehydratase, gene hisB (GDI0073), UniProt A9GZY1, EC 4.2.1.19
  D-erythro-1-(imidazol-4-yl)glycerol 3-phosphate = 3-(imidazol-4-yl)-2-oxopropyl phosphate + H2O [RHEA:11040]
  Location: Cytoplasm
  Evidence for the pathway: by sequence model
Step 7 of 9: Histidinol-phosphate aminotransferase, gene hisC (GDI0282), UniProt A9H311, EC 2.6.1.9
  L-histidinol phosphate + 2-oxoglutarate = 3-(imidazol-4-yl)-2-oxopropyl phosphate + L-glutamate [RHEA:23744]
  Cofactors: pyridoxal 5'-phosphate
  Evidence for the pathway: by sequence model

Pathway: L-histidine biosynthesis (amino-acid biosynthesis) in Gluconacetobacter diazotrophicus (strain ATCC 49037 / DSM 5601 / CCUG 37298 / CIP 103539 / LMG 7603 / PAl5).
